MNXR153223: reaction in the MetaNetX namespace

Reaction: CO2 (MNXM13) + 2 Ferredoxin (reduced) 2[4Fe-4S] (MNXM96998) = CO (MNXM726637) + 2 Ferredoxin (oxidized) 2[4Fe-4S] (MNXM96997) + H2O (WATER)
Not balanced or not checked.
Compounds:
- CO2 (MNXM13; chebi:16526), CO2, charge 0, SMILES O=C=O
- Ferredoxin (reduced) 2[4Fe-4S] (MNXM96998; biggM:fdred)
- CO (MNXM726637; chebi:17245), CO, charge 0, SMILES [C-]#[O+]
- Ferredoxin (oxidized) 2[4Fe-4S] (MNXM96997; biggM:fdox)
- H2O (WATER; mnx:WATER), H2O, charge 0, SMILES [H]O[H]

The same reaction in each source database:
- BiGG CODH2r: CO2 CO2 + 2 H+ + 2 Ferredoxin (reduced) 2[4Fe-4S] = H2O H2O + 2 Ferredoxin (oxidized) 2[4Fe-4S] + Carbon monoxide
